MNXR100057: Glucose-1,6-bisphosphate synthase

Reaction: D-glucopyranose 1-phosphate + (2R)-3-phospho-glyceroyl phosphate = D Glucose 1 6 bisphosphate + (2R)-3-phosphoglycerate
Not balanced or not checked.
Compounds:
- D-glucopyranose 1-phosphate (MNXM1364212; chebi:57629), C6H11O9P, charge -2, SMILES O=P([O-])([O-])OC1O[C@H](CO)[C@@H](O)[C@H](O)[C@H]1O
- (2R)-3-phospho-glyceroyl phosphate (MNXM1364464; chebi:57604), C3H4O10P2, charge -4, SMILES O=C(OP(=O)([O-])[O-])[C@H](O)COP(=O)([O-])[O-]
- D Glucose 1 6 bisphosphate (MNXM164700; biggM:g16bp)
- (2R)-3-phosphoglycerate (MNXM727604; chebi:58272), C3H4O7P, charge -3, SMILES O=C([O-])[C@H](O)COP(=O)([O-])[O-]

The same reaction in each source database:
- BiGG GBPS (Glucose-1,6-bisphosphate synthase): 3-Phospho-D-glycerate + H+ + D Glucose 1 6 bisphosphate C6H10O12P2 = 3-Phospho-D-glyceroyl phosphate + D-Glucose 1-phosphate
